GTP cyclohydrolase I
Rhea reaction RHEA:17473 (part 2 of 2)

Enzyme classification: EC 3.5.4.16, GTP cyclohydrolase I
Equation: GTP + H2O = 7,8-dihydroneopterin 3'-triphosphate + formate + H(+)
Left side:
- GTP [GTP(4−)]: CHEBI:37565; formula C10H12N5O14P3, charge -4; SMILES Nc1nc2c(ncn2[C@@H]2O[C@H](COP(=O)([O-])OP(=O)([O-])OP(=O)([O-])[O-])[C@@H](O)[C@H]2O)c(=O)[nH]1
- H2O [water]: CHEBI:15377; formula H2O, charge 0; SMILES O
Right side:
- 7,8-dihydroneopterin 3'-triphosphate [7,8-dihydroneopterin 3'-triphosphate(4−)]: CHEBI:58462; formula C9H12N5O13P3, charge -4; SMILES Nc1nc2c(c(=O)[nH]1)N=C([C@H](O)[C@H](O)COP(=O)([O-])OP(=O)([O-])OP(=O)([O-])[O-])CN2
- formate: CHEBI:15740; formula CHO2, charge -1; SMILES O=C[O-]
- H(+) [hydron]: CHEBI:15378; formula H, charge 1; SMILES [H+]
Reaction SMILES (left to right): NC1=NC2=C(N=CN2[C@@H]2O[C@H](COP(=O)([O-])OP(=O)([O-])OP(=O)([O-])[O-])[C@@H](O)[C@H]2O)C(=O)N1.[H]O[H]>>NC1=NC2=C(N=C([C@H](O)[C@H](O)COP(=O)([O-])OP(=O)([O-])OP(=O)([O-])[O-])CN2)C(=O)N1.[H]C(=O)[O-].[H+]
Status: approved, chemically balanced.
Gene Ontology function: GO:0003934 GTP cyclohydrolase I activity
Cross-references: M-CSA M0038; Reactome R-HSA-1474146.4; EcoCyc GTP-CYCLOHYDRO-I-RXN; MetaCyc GTP-CYCLOHYDRO-I-RXN; KEGG R00424

- Listeria monocytogenes serotype 4b (strain F2365): folE, GTP cyclohydrolase 1 (Q71Y82; by sequence model)
- Listeria monocytogenes serovar 1/2a (strain ATCC BAA-679 / EGD-e): folE, GTP cyclohydrolase 1 (Q8Y5X1; by sequence model)
- Listeria welshimeri serovar 6b (strain ATCC 35897 / DSM 20650 / CCUG 15529 / CIP 8149 / NCTC 11857 / SLCC 5334 / V8): folE, GTP cyclohydrolase 1 (A0AK45; by sequence model)
- Lysinibacillus sphaericus (strain C3-41): folE, GTP cyclohydrolase 1 (B1HTA3; by sequence model)
- Macrococcoides caseolyticum (strain JCSC5402) (Macrococcus caseolyticus): folE2, GTP cyclohydrolase FolE2 (B9E8N6; by sequence model)
- Magnetococcus marinus (strain ATCC BAA-1437 / JCM 17883 / MC-1): folE2, GTP cyclohydrolase FolE2 (A0L8I1; by sequence model)
- Mannheimia succiniciproducens (strain KCTC 0769BP / MBEL55E): folE, GTP cyclohydrolase 1 (Q65TR0; by sequence model)
- Maricaulis maris (strain MCS10) (Caulobacter maris): folE, GTP cyclohydrolase 1 (Q0AM02; by sequence model)
- Maridesulfovibrio salexigens (strain ATCC 14822 / DSM 2638 / NCIMB 8403 / VKM B-1763) (Desulfovibrio salexigens): folE2, GTP cyclohydrolase FolE2 (C6C0U6; by sequence model)
- Mesorhizobium japonicum (strain LMG 29417 / CECT 9101 / MAFF 303099) (Mesorhizobium loti (strain MAFF 303099)): folE, GTP cyclohydrolase 1 (Q98LQ6; by sequence model)
- Methylibium petroleiphilum (strain ATCC BAA-1232 / LMG 22953 / PM1): folE2, GTP cyclohydrolase FolE2 (A2SJ45; by sequence model)
- Methylobacillus flagellatus (strain ATCC 51484 / DSM 6875 / VKM B-1610 / KT): folE2, GTP cyclohydrolase FolE2 (Q1GZD6; by sequence model)
- Methylobacterium sp. (strain 4-46): folE, GTP cyclohydrolase 1 (B0U881; by sequence model)
- Methylococcus capsulatus (strain ATCC 33009 / NCIMB 11132 / Bath): folE2, GTP cyclohydrolase FolE2 (Q605G6; by sequence model); folE, GTP cyclohydrolase 1 (Q607T5; by sequence model)
- Mucuna pruriens var. utilis (Velvet bean) (Mucuna deeringiana): GTP cyclohydrolase 1 (P51598)
- Mus musculus (Mouse): Gch1, GTP cyclohydrolase 1 (Q05915; by similarity)
- Mycobacterium avium (strain 104): folE, GTP cyclohydrolase 1 (A0QA85; by sequence model)
- Mycobacterium bovis (strain ATCC BAA-935 / AF2122/97): folE, GTP cyclohydrolase 1 (P64208)
- Mycobacterium bovis (strain BCG / Pasteur 1173P2): folE, GTP cyclohydrolase 1 (A1KPU4; by sequence model)
- Mycobacterium bovis (strain BCG / Tokyo 172 / ATCC 35737 / TMC 1019): folE, GTP cyclohydrolase 1 (C1AI67; by sequence model)
- Mycobacterium leprae (strain Br4923): folE, GTP cyclohydrolase 1 (B8ZU42; by sequence model)
- Mycobacterium leprae (strain TN): folE, GTP cyclohydrolase 1 (O69531)
- Mycobacterium marinum (strain ATCC BAA-535 / M): folE, GTP cyclohydrolase 1 (B2HJ53; by sequence model)
- Mycobacterium tuberculosis (strain ATCC 25177 / H37Ra): folE, GTP cyclohydrolase 1 (A5U8T4; by sequence model)
- Mycobacterium tuberculosis (strain ATCC 25618 / H37Rv): folE, GTP cyclohydrolase 1 (P9WN57)
- Mycobacterium tuberculosis (strain CDC 1551 / Oshkosh): folE, GTP cyclohydrolase 1 (P9WN56)
- Mycobacterium ulcerans (strain Agy99): folE, GTP cyclohydrolase 1 (A0PV57; by sequence model)
- Mycobacteroides abscessus (strain ATCC 19977 / DSM 44196 / CCUG 20993 / CIP 104536 / JCM 13569 / NCTC 13031 / TMC 1543 / L948) (Mycobacterium abscessus): folE, GTP cyclohydrolase 1 (B1MGU9; by sequence model)
- Mycolicibacterium gilvum (strain PYR-GCK) (Mycobacterium gilvum (strain PYR-GCK)): folE, GTP cyclohydrolase 1 (A4T5P2; by sequence model)
- Mycolicibacterium paratuberculosis (strain ATCC BAA-968 / K-10) (Mycobacterium paratuberculosis): folE, GTP cyclohydrolase 1 (Q743Z2; by sequence model)
- Mycolicibacterium vanbaalenii (strain DSM 7251 / JCM 13017 / BCRC 16820 / KCTC 9966 / NRRL B-24157 / PYR-1) (Mycobacterium vanbaalenii): folE, GTP cyclohydrolase 1 (A1TG42; by sequence model)
- Neisseria meningitidis serogroup A / serotype 4A (strain DSM 15465 / Z2491): folE2, GTP cyclohydrolase FolE2 (Q9JV35; by sequence model)
- Neisseria meningitidis serogroup B (strain ATCC BAA-335 / MC58): folE2, GTP cyclohydrolase FolE2 (Q9K023; by sequence model)
- Neisseria meningitidis serogroup C (strain 053442): folE2, GTP cyclohydrolase FolE2 (A9M3N5; by sequence model)
- Neisseria meningitidis serogroup C / serotype 2a (strain ATCC 700532 / DSM 15464 / FAM18): folE2, GTP cyclohydrolase FolE2 (A1KT61; by sequence model)
- Neurospora crassa (strain ATCC 24698 / 74-OR23-1A / CBS 708.71 / DSM 1257 / FGSC 987): gch-1, GTP cyclohydrolase 1 (P51599)
- Nitratidesulfovibrio vulgaris (strain ATCC 29579 / DSM 644 / CCUG 34227 / NCIMB 8303 / VKM B-1760 / Hildenborough) (Desulfovibrio vulgaris): folE2, GTP cyclohydrolase FolE2 (Q727G3; by sequence model)
- Nitratidesulfovibrio vulgaris (strain DP4) (Desulfovibrio vulgaris): folE2, GTP cyclohydrolase FolE2 (A1VAN0; by sequence model)
- Nitratidesulfovibrio vulgaris (strain DSM 19637 / Miyazaki F) (Desulfovibrio vulgaris): folE2, GTP cyclohydrolase FolE2 (B8DLK8; by sequence model)
- Nitrosococcus oceani (strain ATCC 19707 / BCRC 17464 / JCM 30415 / NCIMB 11848 / C-107): folE2, GTP cyclohydrolase FolE2 (Q3J9J7; by sequence model)
- Nitrosomonas europaea (strain ATCC 19718 / CIP 103999 / KCTC 2705 / NBRC 14298): folE2, GTP cyclohydrolase FolE2 (Q82VD1; by sequence model)
- Nitrosomonas eutropha (strain DSM 101675 / C91 / Nm57): folE2, GTP cyclohydrolase FolE2 (Q0AFY5; by sequence model)
- Nitrosospira multiformis (strain ATCC 25196 / NCIMB 11849 / C 71): folE, GTP cyclohydrolase 1 (Q2Y6B3; by sequence model); folE2, GTP cyclohydrolase FolE2 (Q2YCH6; by sequence model)
- Nostoc punctiforme (strain ATCC 29133 / PCC 73102): folE, GTP cyclohydrolase 1 (B2J1L7; by sequence model)
- Nostoc sp. (strain PCC 7120 / SAG 25.82 / UTEX 2576): folE1, GTP cyclohydrolase 1 1 (Q8YLL1); folE2, GTP cyclohydrolase 1 2 (Q8YN49)
- Oceanobacillus iheyensis (strain DSM 14371 / CIP 107618 / JCM 11309 / KCTC 3954 / HTE831): folE2, GTP cyclohydrolase FolE2 (Q8EQK9; by sequence model)
- Oleidesulfovibrio alaskensis (strain ATCC BAA-1058 / DSM 17464 / G20) (Desulfovibrio alaskensis): folE2, GTP cyclohydrolase FolE2 (Q30X45; by sequence model)
- Oncorhynchus mykiss (Rainbow trout) (Salmo gairdneri): gch1, GTP cyclohydrolase 1 (P51596; by similarity)
- Opitutus terrae (strain DSM 11246 / JCM 15787 / PB90-1): folE2, GTP cyclohydrolase FolE2 (B1ZTR5; by sequence model)
- Ostertagia ostertagi (Brown stomach worm) (Strongylus ostertagi): gch, GTP cyclohydrolase 1 (O61573)
- Parabacteroides distasonis (strain ATCC 8503 / DSM 20701 / CIP 104284 / JCM 5825 / NCTC 11152): folE, GTP cyclohydrolase 1 (A6LFE8; by sequence model)
- Paraburkholderia phymatum (strain DSM 17167 / CIP 108236 / LMG 21445 / STM815) (Burkholderia phymatum): folE2, GTP cyclohydrolase FolE2 (B2JP67; by sequence model)
- Paraburkholderia xenovorans (strain LB400): folE2, GTP cyclohydrolase FolE2 (Q13RX0; by sequence model)
- Paracoccus denitrificans (strain Pd 1222): folE2, GTP cyclohydrolase FolE2 (A1BA17; by sequence model)
- Pasteurella multocida (strain Pm70): folE, GTP cyclohydrolase 1 (P57865)
- Pectobacterium atrosepticum (strain SCRI 1043 / ATCC BAA-672) (Erwinia carotovora subsp. atroseptica): folE, GTP cyclohydrolase 1 (Q6D3N3; by sequence model)
- Pectobacterium carotovorum subsp. carotovorum (strain PC1): folE, GTP cyclohydrolase 1 (C6DEM6; by sequence model)
- Pelagibacter ubique (strain HTCC1062): folE, GTP cyclohydrolase 1 (Q4FL89; by sequence model)
- Pelobacter propionicus (strain DSM 2379 / NBRC 103807 / OttBd1): folE2, GTP cyclohydrolase FolE2 (A1AU47; by sequence model)
- Pelotomaculum thermopropionicum (strain DSM 13744 / JCM 10971 / SI): folE, GTP cyclohydrolase 1 (A5D2D8; by sequence model)
- Persephonella marina (strain DSM 14350 / EX-H1): folE, GTP cyclohydrolase 1 (C0QPU5; by sequence model)
- Photobacterium profundum (strain SS9): folE, GTP cyclohydrolase 1 (Q6LQL4; by sequence model)
- Photorhabdus laumondii subsp. laumondii (strain DSM 15139 / CIP 105565 / TT01) (Photorhabdus luminescens subsp. laumondii): folE, GTP cyclohydrolase 1 (Q7N6K7; by sequence model)
- Phycomyces blakesleeanus: GTP cyclohydrolase 1 (P51600)
- Polynucleobacter asymbioticus (strain DSM 18221 / CIP 109841 / QLW-P1DMWA-1) (Polynucleobacter necessarius subsp. asymbioticus): folE2, GTP cyclohydrolase FolE2 (A4SZK2; by sequence model)
- Porphyromonas gingivalis (strain ATCC 33277 / DSM 20709 / CIP 103683 / JCM 12257 / NCTC 11834 / 2561): folE, GTP cyclohydrolase 1 (B2RIJ1; by sequence model)
- Porphyromonas gingivalis (strain ATCC BAA-308 / W83): folE, GTP cyclohydrolase 1 (Q7MWI5; by sequence model)
- Pseudoalteromonas atlantica (strain T6c / ATCC BAA-1087): folE, GTP cyclohydrolase 1 (Q15YG1; by sequence model); folE2, GTP cyclohydrolase FolE2 (Q15Z55; by sequence model)
- Pseudoalteromonas translucida (strain TAC 125): folE, GTP cyclohydrolase 1 (Q3IF89; by sequence model); folE2, GTP cyclohydrolase FolE2 (Q3ILJ5; by sequence model)
- Pseudomonas aeruginosa (strain ATCC 15692 / DSM 22644 / CIP 104116 / JCM 14847 / LMG 12228 / 1C / PRS 101 / PAO1): folE2, GTP cyclohydrolase FolE2 (Q9HT35; by sequence model); folE1, GTP cyclohydrolase 1 1 (Q9HYG8); folE2, GTP cyclohydrolase 1 2 (Q9I351)
- Pseudomonas aeruginosa (strain LESB58): folE2, GTP cyclohydrolase FolE2 (B7V776; by sequence model)
- Pseudomonas aeruginosa (strain UCBPP-PA14): folE2, GTP cyclohydrolase FolE2 (Q02DG9; by sequence model)
- Pseudomonas entomophila (strain DSM 28517 / CCUG 61470 / CECT 7985 / L48): folE2, GTP cyclohydrolase FolE2 (Q1I2L2; by sequence model)
- Pseudomonas fluorescens (strain ATCC BAA-477 / NRRL B-23932 / Pf-5): folE2, GTP cyclohydrolase FolE2 (Q4K3E8; by sequence model)
- Pseudomonas fluorescens (strain Pf0-1): folE2, GTP cyclohydrolase FolE2 (Q3K4B0; by sequence model)
- Pseudomonas fluorescens (strain SBW25): folE2, GTP cyclohydrolase FolE2 (C3K4H5; by sequence model)
- Pseudomonas paraeruginosa (strain DSM 24068 / PA7) (Pseudomonas aeruginosa (strain PA7)): folE2, GTP cyclohydrolase FolE2 (A6VF17; by sequence model)
- Pseudomonas putida (strain ATCC 47054 / DSM 6125 / CFBP 8728 / NCIMB 11950 / KT2440): folE2, GTP cyclohydrolase FolE2 (Q88HM9; by sequence model); folE2, GTP cyclohydrolase 1 2 (Q88JY1; by sequence model); folE1, GTP cyclohydrolase 1 1 (Q88LV4; by sequence model)
- Pseudomonas putida (strain ATCC 700007 / DSM 6899 / JCM 31910 / BCRC 17059 / LMG 24140 / F1): folE2, GTP cyclohydrolase FolE2 (A5W348; by sequence model)
- Pseudomonas putida (strain GB-1): folE2, GTP cyclohydrolase FolE2 (B0KR89; by sequence model)
- Pseudomonas putida (strain W619): folE2, GTP cyclohydrolase FolE2 (B1JFN3; by sequence model)
- Pseudomonas savastanoi pv. phaseolicola (strain 1448A / Race 6) (Pseudomonas syringae pv. phaseolicola (strain 1448A / Race 6)): folE2, GTP cyclohydrolase FolE2 (Q48HN1; by sequence model)
- Pseudomonas syringae pv. syringae (strain B728a): folE2, GTP cyclohydrolase FolE2 (Q4ZU60; by sequence model)
- Pseudomonas syringae pv. tomato (strain ATCC BAA-871 / DC3000): folE2, GTP cyclohydrolase FolE2 (Q882P7; by sequence model); folE2, GTP cyclohydrolase 1 2 (Q884Q3; by sequence model); folE1, GTP cyclohydrolase 1 1 (Q887V1; by sequence model)
- Pseudothermotoga lettingae (strain ATCC BAA-301 / DSM 14385 / NBRC 107922 / TMO) (Thermotoga lettingae): folE2, GTP cyclohydrolase FolE2 (A8F7Q8; by sequence model)
- Psychromonas ingrahamii (strain DSM 17664 / CCUG 51855 / 37): folE2, GTP cyclohydrolase FolE2 (A1STF0; by sequence model)
- Pyrobaculum aerophilum (strain ATCC 51768 / DSM 7523 / JCM 9630 / CIP 104966 / NBRC 100827 / IM2): folE, GTP cyclohydrolase 1 (Q8ZWW5; by sequence model)
- Pyrobaculum neutrophilum (strain DSM 2338 / JCM 9278 / NBRC 100436 / V24Sta) (Thermoproteus neutrophilus): folE, GTP cyclohydrolase 1 (B1YCT7; by sequence model)
- Ralstonia nicotianae (strain ATCC BAA-1114 / GMI1000) (Ralstonia solanacearum): folE2, GTP cyclohydrolase FolE2 (Q8XX96; by sequence model); folE, GTP cyclohydrolase 1 (Q8XZK8; by sequence model)
- Rhizobium meliloti (strain 1021) (Ensifer meliloti) (Sinorhizobium meliloti): folE, GTP cyclohydrolase 1 (Q92QB4; by sequence model)
- Rhodopirellula baltica (strain DSM 10527 / NCIMB 13988 / SH1): folE, GTP cyclohydrolase 1 (Q7UJJ7; by sequence model)
- Rhodopseudomonas palustris (strain ATCC BAA-98 / CGA009): folE, GTP cyclohydrolase 1 (Q6N4E7; by sequence model)
- Rhodopseudomonas palustris (strain BisB18): folE, GTP cyclohydrolase 1 (Q212N0; by sequence model)
- Rhodopseudomonas palustris (strain BisB5): folE, GTP cyclohydrolase 1 (Q134L7; by sequence model)
- Rhodopseudomonas palustris (strain HaA2): folE, GTP cyclohydrolase 1 (Q2IY20; by sequence model)
- Rhodopseudomonas palustris (strain TIE-1): folE, GTP cyclohydrolase 1 (B3QE25; by sequence model)
- Rickettsia africae (strain ESF-5): folE, GTP cyclohydrolase 1 (C3PNA0; by sequence model)
- Rickettsia akari (strain Hartford): folE, GTP cyclohydrolase 1 (A8GN89; by sequence model)
- Rickettsia bellii (strain OSU 85-389): folE, GTP cyclohydrolase 1 (A8GUB6; by sequence model)
- Rickettsia bellii (strain RML369-C): folE, GTP cyclohydrolase 1 (Q1RID0; by sequence model)
- Rickettsia conorii (strain ATCC VR-613 / Malish 7): folE, GTP cyclohydrolase 1 (Q92I93; by sequence model)
- Rickettsia felis (strain ATCC VR-1525 / URRWXCal2) (Rickettsia azadi): folE, GTP cyclohydrolase 1 (Q4ULX3; by sequence model)
- Rickettsia massiliae (strain Mtu5): folE, GTP cyclohydrolase 1 (A8F1F2; by sequence model)
- Rickettsia peacockii (strain Rustic): folE, GTP cyclohydrolase 1 (C4K2D8; by sequence model)
- Rickettsia prowazekii (strain Madrid E): folE, GTP cyclohydrolase 1 (Q9ZDE8)
- Rickettsia rickettsii (strain Iowa): folE, GTP cyclohydrolase 1 (B0BXB8; by sequence model)
- Rickettsia rickettsii (strain Sheila Smith): folE, GTP cyclohydrolase 1 (A8GRW0; by sequence model)
- Rickettsia typhi (strain ATCC VR-144 / Wilmington): folE, GTP cyclohydrolase 1 (Q68WZ4; by sequence model)
- Roseobacter denitrificans (strain ATCC 33942 / OCh 114) (Erythrobacter sp. (strain OCh 114)) (Roseobacter denitrificans): folE2, GTP cyclohydrolase FolE2 (Q168P4; by sequence model)
- Ruegeria pomeroyi (strain ATCC 700808 / DSM 15171 / DSS-3) (Silicibacter pomeroyi): folE2, GTP cyclohydrolase FolE2 (Q5LTR1; by sequence model)
- Ruegeria sp. (strain TM1040) (Silicibacter sp.): folE2, GTP cyclohydrolase FolE2 (Q1GF96; by sequence model)
- Ruminiclostridium cellulolyticum (strain ATCC 35319 / DSM 5812 / JCM 6584 / H10) (Clostridium cellulolyticum): folE, GTP cyclohydrolase 1 (B8I184; by sequence model)
- Ruthia magnifica subsp. Calyptogena magnifica: folE2, GTP cyclohydrolase FolE2 (A1AVX5; by sequence model)
- Saccharolobus islandicus (strain L.S.2.15 / Lassen #1) (Sulfolobus islandicus): folE, GTP cyclohydrolase 1 (C3MR62; by sequence model)
- Saccharolobus islandicus (strain M.14.25 / Kamchatka #1) (Sulfolobus islandicus): folE, GTP cyclohydrolase 1 (C3MXF1; by sequence model)
- Saccharolobus islandicus (strain M.16.27) (Sulfolobus islandicus): folE, GTP cyclohydrolase 1 (C3MZ97; by sequence model)
- Saccharolobus islandicus (strain M.16.4 / Kamchatka #3) (Sulfolobus islandicus): folE, GTP cyclohydrolase 1 (C4KIH5; by sequence model)
- Saccharolobus islandicus (strain Y.G.57.14 / Yellowstone #1) (Sulfolobus islandicus): folE, GTP cyclohydrolase 1 (C3N7B7; by sequence model)
- Saccharolobus islandicus (strain Y.N.15.51 / Yellowstone #2) (Sulfolobus islandicus): folE, GTP cyclohydrolase 1 (C3NGB7; by sequence model)
- Saccharolobus solfataricus (strain ATCC 35092 / DSM 1617 / JCM 11322 / P2) (Sulfolobus solfataricus): folE, GTP cyclohydrolase 1 (Q980E8; by sequence model)
- Saccharomyces cerevisiae (strain ATCC 204508 / S288c) (Baker's yeast): FOL2, GTP cyclohydrolase 1 (P51601; curator inference)
- Salmonella agona (strain SL483): folE, GTP cyclohydrolase 1 (B5EYP3; by sequence model)
- Salmonella arizonae (strain ATCC BAA-731 / CDC346-86 / RSK2980): folE, GTP cyclohydrolase 1 (A9MK63; by sequence model)
- Salmonella choleraesuis (strain SC-B67): folE, GTP cyclohydrolase 1 (Q57ME6; by sequence model)
- Salmonella dublin (strain CT_02021853): folE, GTP cyclohydrolase 1 (B5FNJ7; by sequence model)
- Salmonella enteritidis PT4 (strain P125109): folE, GTP cyclohydrolase 1 (B5R163; by sequence model)
- Salmonella gallinarum (strain 287/91 / NCTC 13346): folE, GTP cyclohydrolase 1 (B5RC32; by sequence model)
- Salmonella heidelberg (strain SL476): folE, GTP cyclohydrolase 1 (B4TAL5; by sequence model)
- Salmonella newport (strain SL254): folE, GTP cyclohydrolase 1 (B4SY26; by sequence model)
- Salmonella paratyphi A (strain AKU_12601): folE, GTP cyclohydrolase 1 (B5BE43; by sequence model)
- Salmonella paratyphi A (strain ATCC 9150 / SARB42): folE, GTP cyclohydrolase 1 (Q5PE52; by sequence model)
- Salmonella paratyphi B (strain ATCC BAA-1250 / SPB7): folE, GTP cyclohydrolase 1 (A9N6K0; by sequence model)
- Salmonella paratyphi C (strain RKS4594): folE, GTP cyclohydrolase 1 (C0Q0U7; by sequence model)
- Salmonella schwarzengrund (strain CVM19633): folE, GTP cyclohydrolase 1 (B4TNQ0; by sequence model)
- Salmonella typhi: folE, GTP cyclohydrolase 1 (P64210; by sequence model)
- Salmonella typhimurium (strain LT2 / SGSC1412 / ATCC 700720): folE, GTP cyclohydrolase 1 (P64209; by sequence model)
- Schizosaccharomyces pombe (strain 972 / ATCC 24843) (Fission yeast): SPAC17A5.13, GTP cyclohydrolase 1 (O13774)
- Serratia proteamaculans (strain 568): folE, GTP cyclohydrolase 1 (A8GC24; by sequence model); folE2, GTP cyclohydrolase FolE2 (A8GF39; by sequence model)
- Shewanella amazonensis (strain ATCC BAA-1098 / SB2B): folE, GTP cyclohydrolase 1 (A1S2C7; by sequence model)
- Shewanella baltica (strain OS155 / ATCC BAA-1091): folE, GTP cyclohydrolase 1 (A3CZJ1; by sequence model)
- Shewanella baltica (strain OS185): folE, GTP cyclohydrolase 1 (A6WIA1; by sequence model)
- Shewanella baltica (strain OS195): folE, GTP cyclohydrolase 1 (A9KXZ9; by sequence model)
- Shewanella baltica (strain OS223): folE, GTP cyclohydrolase 1 (B8E4J0; by sequence model)
- Shewanella denitrificans (strain OS217 / ATCC BAA-1090 / DSM 15013): folE, GTP cyclohydrolase 1 (Q12SG0; by sequence model)
- Shewanella loihica (strain ATCC BAA-1088 / PV-4): folE, GTP cyclohydrolase 1 (A3QIQ4; by sequence model)
- Shewanella oneidensis (strain ATCC 700550 / JCM 31522 / CIP 106686 / LMG 19005 / NCIMB 14063 / MR-1): folE, GTP cyclohydrolase 1 (Q8E9L6; by sequence model)
- Shewanella putrefaciens (strain CN-32 / ATCC BAA-453): folE, GTP cyclohydrolase 1 (A4Y2K7; by sequence model)
- Shewanella sp. (strain ANA-3): folE, GTP cyclohydrolase 1 (A0L1S4; by sequence model)
- Shewanella sp. (strain MR-4): folE, GTP cyclohydrolase 1 (Q0HE51; by sequence model)
- Shewanella sp. (strain MR-7): folE, GTP cyclohydrolase 1 (Q0HZU8; by sequence model)
- Shewanella sp. (strain W3-18-1): folE, GTP cyclohydrolase 1 (A1REU0; by sequence model)
- Shigella boydii serotype 18 (strain CDC 3083-94 / BS512): folE, GTP cyclohydrolase 1 (B2TVT9; by sequence model)
- Shigella boydii serotype 4 (strain Sb227): folE, GTP cyclohydrolase 1 (Q31YW1; by sequence model)
- Shigella dysenteriae serotype 1 (strain Sd197): folE, GTP cyclohydrolase 1 (Q32EN8; by sequence model)
- Shigella flexneri: folE, GTP cyclohydrolase 1 (P0A6T8)
- Shigella flexneri serotype 5b (strain 8401): folE, GTP cyclohydrolase 1 (Q0T2X1; by sequence model)
- Shigella sonnei (strain Ss046): folE, GTP cyclohydrolase 1 (Q3Z053; by sequence model)
- Sinorhizobium fredii (strain NBRC 101917 / NGR234): folE, GTP cyclohydrolase 1 (C3MB45; by sequence model)
- Sinorhizobium medicae (strain WSM419) (Ensifer medicae): folE, GTP cyclohydrolase 1 (A6U8C2; by sequence model)
- Sodalis glossinidius (strain morsitans): folE, GTP cyclohydrolase 1 (Q2NUE3; by sequence model)
- Staphylococcus aureus (strain COL): folE2, GTP cyclohydrolase FolE2 (Q5HIA9; by sequence model)
- Staphylococcus aureus (strain JH1): folE2, GTP cyclohydrolase FolE2 (A6TZ43; by sequence model)
- Staphylococcus aureus (strain JH9): folE2, GTP cyclohydrolase FolE2 (A5IQC0; by sequence model)
- Staphylococcus aureus (strain MRSA252): folE2, GTP cyclohydrolase FolE2 (Q6GJA3; by sequence model)
- Staphylococcus aureus (strain MSSA476): folE2, GTP cyclohydrolase FolE2 (Q6GBS1; by sequence model)
- Staphylococcus aureus (strain MW2): folE2, GTP cyclohydrolase FolE2 (Q8NXX2; by sequence model)
- Staphylococcus aureus (strain Mu3 / ATCC 700698): folE2, GTP cyclohydrolase FolE2 (A7WZ02; by sequence model)
- Staphylococcus aureus (strain Mu50 / ATCC 700699): folE2, GTP cyclohydrolase FolE2 (Q99W43; by sequence model)
- Staphylococcus aureus (strain N315): folE2, GTP cyclohydrolase FolE2 (Q7A777; by sequence model)
- Staphylococcus aureus (strain NCTC 8325 / PS 47): folE2, GTP cyclohydrolase FolE2 (Q2G0L1; by sequence model)
- Staphylococcus aureus (strain Newman): folE2, GTP cyclohydrolase FolE2 (A6QEL9; by sequence model)
- Staphylococcus aureus (strain USA300 / TCH1516): folE2, GTP cyclohydrolase FolE2 (A8YZR4; by sequence model)
- Staphylococcus aureus (strain USA300): folE2, GTP cyclohydrolase FolE2 (Q2FJ74; by sequence model)
- Staphylococcus aureus (strain bovine RF122 / ET3-1): folE2, GTP cyclohydrolase FolE2 (Q2YS98; by sequence model)
- Staphylococcus carnosus (strain TM300): folE2, GTP cyclohydrolase FolE2 (B9DKT0; by sequence model)
- Staphylococcus epidermidis (strain ATCC 12228 / FDA PCI 1200): folE2, GTP cyclohydrolase FolE2 (Q8CTR6; by sequence model)
- Staphylococcus epidermidis (strain ATCC 35984 / DSM 28319 / BCRC 17069 / CCUG 31568 / BM 3577 / RP62A): folE2, GTP cyclohydrolase FolE2 (Q5HRI1; by sequence model)
- Staphylococcus haemolyticus (strain JCSC1435): folE2, GTP cyclohydrolase FolE2 (Q4L3P5; by sequence model)
- Staphylococcus saprophyticus subsp. saprophyticus (strain ATCC 15305 / DSM 20229 / NCIMB 8711 / NCTC 7292 / S-41): folE2, GTP cyclohydrolase FolE2 (Q49VB3; by sequence model)
- Streptococcus agalactiae serotype III (strain NEM316): folE, GTP cyclohydrolase 1 (Q8E549; by sequence model)
- Streptococcus agalactiae serotype Ia (strain ATCC 27591 / A909 / CDC SS700): folE, GTP cyclohydrolase 1 (Q3K0Y1; by sequence model)
- Streptococcus agalactiae serotype V (strain ATCC BAA-611 / 2603 V/R): folE, GTP cyclohydrolase 1 (Q8DZI5; by sequence model)
- Streptococcus gordonii (strain Challis / ATCC 35105 / BCRC 15272 / CH1 / DL1 / V288): folE, GTP cyclohydrolase 1 (A8AZD8; by sequence model)
- Streptococcus mutans serotype c (strain ATCC 700610 / UA159): folE, GTP cyclohydrolase 1 (Q8DUG2; by sequence model)
- Streptococcus pneumoniae (strain 70585): folE, GTP cyclohydrolase 1 (C1CB65; by sequence model)
- Streptococcus pneumoniae (strain ATCC 700669 / Spain 23F-1): folE, GTP cyclohydrolase 1 (B8ZL26; by sequence model)
- Streptococcus pneumoniae (strain ATCC BAA-255 / R6): folE, GTP cyclohydrolase 1 (P59656)
- Streptococcus pneumoniae (strain CGSP14): folE, GTP cyclohydrolase 1 (B2ISL9; by sequence model)
- Streptococcus pneumoniae (strain Hungary19A-6): folE, GTP cyclohydrolase 1 (B1I918; by sequence model)
- Streptococcus pneumoniae (strain JJA): folE, GTP cyclohydrolase 1 (C1CC81; by sequence model)
- Streptococcus pneumoniae (strain P1031): folE, GTP cyclohydrolase 1 (C1CIH2; by sequence model)
- Streptococcus pneumoniae (strain Taiwan19F-14): folE, GTP cyclohydrolase 1 (C1CPG4; by sequence model)
- Streptococcus pneumoniae serotype 19F (strain G54): folE, GTP cyclohydrolase 1 (B5E6W5; by sequence model)
- Streptococcus pneumoniae serotype 2 (strain D39 / NCTC 7466): folE, GTP cyclohydrolase 1 (Q04MF9; by sequence model)
- Streptococcus pneumoniae serotype 4 (strain ATCC BAA-334 / TIGR4): folE, GTP cyclohydrolase 1 (P51595)
- Streptococcus pyogenes: folE, GTP cyclohydrolase 1 (P0C0C1)
- Streptococcus pyogenes serotype M1: folE, GTP cyclohydrolase 1 (P0C0C2)
- Streptococcus pyogenes serotype M18 (strain MGAS8232): folE, GTP cyclohydrolase 1 (P0A3E9)
- Streptococcus pyogenes serotype M3 (strain ATCC BAA-595 / MGAS315): folE, GTP cyclohydrolase 1 (P0DB30; by sequence model)
- Streptococcus pyogenes serotype M3 (strain SSI-1): folE, GTP cyclohydrolase 1 (P0DB31; by sequence model)
- Streptococcus pyogenes serotype M49 (strain NZ131): folE, GTP cyclohydrolase 1 (B5XLE8; by sequence model)
- Streptococcus pyogenes serotype M5 (strain Manfredo): folE, GTP cyclohydrolase 1 (A2REL9; by sequence model)
- Streptococcus pyogenes serotype M6 (strain ATCC BAA-946 / MGAS10394): folE, GTP cyclohydrolase 1 (Q5XCA9; by sequence model)
- Streptococcus sanguinis (strain SK36): folE, GTP cyclohydrolase 1 (A3CKF4; by sequence model)
- Streptococcus suis (strain 05ZYH33): folE, GTP cyclohydrolase 1 (A4VVH1; by sequence model)
- Streptococcus suis (strain 98HAH33): folE, GTP cyclohydrolase 1 (A4W1S9; by sequence model)
- Streptococcus thermophilus (strain ATCC BAA-250 / LMG 18311): folE, GTP cyclohydrolase 1 (Q5M391; by sequence model)
- Streptococcus thermophilus (strain CNRZ 1066): folE, GTP cyclohydrolase 1 (Q5LYM8; by sequence model)
- Streptomyces avermitilis (strain ATCC 31267 / DSM 46492 / JCM 5070 / NBRC 14893 / NCIMB 12804 / NRRL 8165 / MA-4680): folE, GTP cyclohydrolase 1 (Q82EE8; by sequence model)
- Streptomyces coelicolor (strain ATCC BAA-471 / A3(2) / M145): folE, GTP cyclohydrolase 1 (Q9X8I3)
- Streptomyces griseus subsp. griseus (strain JCM 4626 / CBS 651.72 / NBRC 13350 / KCC S-0626 / ISP 5235): folE, GTP cyclohydrolase 1 (B1VSG4; by sequence model)
- Sulfolobus acidocaldarius (strain ATCC 33909 / DSM 639 / JCM 8929 / NBRC 15157 / NCIMB 11770): folE, GTP cyclohydrolase 1 (Q4J8S2; by sequence model)
- Sulfurihydrogenibium sp. (strain YO3AOP1): folE, GTP cyclohydrolase 1 (B2V9P4; by sequence model)
- Sulfurisphaera tokodaii (strain DSM 16993 / JCM 10545 / NBRC 100140 / 7) (Sulfolobus tokodaii): folE, GTP cyclohydrolase 1 (Q971G9; by sequence model)
- Synechococcus elongatus (strain ATCC 33912 / PCC 7942 / FACHB-805) (Anacystis nidulans R2): folE, GTP cyclohydrolase 1 (Q54769)
- Synechococcus sp. (strain ATCC 27144 / PCC 6301 / SAUG 1402/1) (Anacystis nidulans): folE, GTP cyclohydrolase 1 (Q5N623; by sequence model)
- Synechococcus sp. (strain JA-2-3B'a(2-13)) (Cyanobacteria bacterium Yellowstone B-Prime): folE, GTP cyclohydrolase 1 (Q2JPT8; by sequence model)
- Synechococcus sp. (strain JA-3-3Ab) (Cyanobacteria bacterium Yellowstone A-Prime): folE, GTP cyclohydrolase 1 (Q2JR69; by sequence model)
- Synechocystis sp. (strain ATCC 27184 / PCC 6803 / Kazusa): folE, GTP cyclohydrolase 1 (Q55759)
- Syntrophobacter fumaroxidans (strain DSM 10017 / MPOB): folE2, GTP cyclohydrolase FolE2 (A0LQR3; by sequence model)
- Syntrophotalea carbinolica (strain DSM 2380 / NBRC 103641 / GraBd1) (Pelobacter carbinolicus): folE2, GTP cyclohydrolase FolE2 (Q3A091; by sequence model)
- Syntrophus aciditrophicus (strain SB): folE2, GTP cyclohydrolase FolE2 (Q2LUP0; by sequence model)
- Teredinibacter turnerae (strain ATCC 39867 / T7901): folE, GTP cyclohydrolase 1 (C5BL73; by sequence model)
- Thermoanaerobacter pseudethanolicus (strain ATCC 33223 / 39E) (Clostridium thermohydrosulfuricum): folE, GTP cyclohydrolase 1 (B0KCE5; by sequence model)
- Thermoanaerobacter sp. (strain X514): folE, GTP cyclohydrolase 1 (B0K5C1; by sequence model)
- Thermobifida fusca (strain YX): folE, GTP cyclohydrolase 1 (Q47KU5; by sequence model)
- Thermodesulfovibrio yellowstonii (strain ATCC 51303 / DSM 11347 / YP87): folE, GTP cyclohydrolase 1 (B5YJV0; by sequence model)
- Thermosipho africanus (strain TCF52B): folE2, GTP cyclohydrolase FolE2 (B7ICT4; by sequence model)
- Thermosipho melanesiensis (strain DSM 12029 / CIP 104789 / BI429): folE2, GTP cyclohydrolase FolE2 (A6LKE7; by sequence model)
- Thermosynechococcus vestitus (strain NIES-2133 / IAM M-273 / BP-1): folE, GTP cyclohydrolase 1 (Q8DJB8; by sequence model)
- Thermotoga neapolitana (strain ATCC 49049 / DSM 4359 / NBRC 107923 / NS-E): folE2, GTP cyclohydrolase FolE2 (B9K795; by sequence model)
- Thermotoga petrophila (strain ATCC BAA-488 / DSM 13995 / JCM 10881 / RKU-1): folE2, GTP cyclohydrolase FolE2 (A5IL29; by sequence model)
- Thermotoga sp. (strain RQ2): folE2, GTP cyclohydrolase FolE2 (B1LAA9; by sequence model)
- Thiobacillus denitrificans (strain ATCC 25259 / T1): folE2, GTP cyclohydrolase FolE2 (Q3SKF2; by sequence model)
- Tolumonas auensis (strain DSM 9187 / NBRC 110442 / TA 4): folE, GTP cyclohydrolase 1 (C4LDE6; by sequence model)
- Vesicomyosocius okutanii subsp. Calyptogena okutanii (strain HA): folE2, GTP cyclohydrolase FolE2 (A5CXA1; by sequence model)
- Vibrio campbellii (strain ATCC BAA-1116): folE, GTP cyclohydrolase 1 (A7N6L2; by sequence model)
- Vibrio cholerae serotype O1 (strain ATCC 39315 / El Tor Inaba N16961): folE, GTP cyclohydrolase 1 (Q9KLX5; by sequence model)
- Vibrio parahaemolyticus serotype O3:K6 (strain RIMD 2210633): folE, GTP cyclohydrolase 1 (Q87GZ6; by sequence model)
- Vibrio vulnificus (strain CMCP6): folE, GTP cyclohydrolase 1 (Q8D6I7; by sequence model)
- Vibrio vulnificus (strain YJ016): folE, GTP cyclohydrolase 1 (Q7MDE5; by sequence model)
- Wigglesworthia glossinidia brevipalpis: folE, GTP cyclohydrolase 1 (Q8D2N7; by sequence model)
- Wolinella succinogenes (strain ATCC 29543 / DSM 1740 / CCUG 13145 / JCM 31913 / LMG 7466 / NCTC 11488 / FDC 602W) (Vibrio succinogenes): folE, GTP cyclohydrolase 1 (Q7M933; by sequence model)
- Xanthomonas campestris pv. campestris (strain 8004): folE2, GTP cyclohydrolase FolE2 (Q4UTV2; by sequence model)
- Xanthomonas campestris pv. campestris (strain ATCC 33913 / DSM 3586 / NCPPB 528 / LMG 568 / P 25): folE, GTP cyclohydrolase 1 (Q8P3B0; by sequence model); folE2, GTP cyclohydrolase FolE2 (Q8P9T3; by sequence model)
- Xanthomonas campestris pv. campestris (strain B100): folE2, GTP cyclohydrolase FolE2 (B0RTU4; by sequence model)
- Xanthomonas citri pv. citri (strain 306): folE, GTP cyclohydrolase 1 (Q8PEP3; by sequence model); folE2, GTP cyclohydrolase FolE2 (Q8PLL4; by sequence model)
- Xanthomonas euvesicatoria pv. vesicatoria (strain 85-10) (Xanthomonas campestris pv. vesicatoria): folE, GTP cyclohydrolase 1 (Q3BM80; by sequence model); folE2, GTP cyclohydrolase FolE2 (Q3BUL9; by sequence model)
- Xanthomonas oryzae pv. oryzae (strain KACC10331 / KXO85): folE2, GTP cyclohydrolase FolE2 (Q5H0A0; by sequence model)
- Xanthomonas oryzae pv. oryzae (strain MAFF 311018): folE2, GTP cyclohydrolase FolE2 (Q2P374; by sequence model)
- Xanthomonas oryzae pv. oryzae (strain PXO99A): folE2, GTP cyclohydrolase FolE2 (B2SJL4; by sequence model)
- Xylella fastidiosa (strain 9a5c): folE2, GTP cyclohydrolase FolE2 (Q9PBP4; by sequence model); folE, GTP cyclohydrolase 1 (Q9PC02; by sequence model)
- Xylella fastidiosa (strain M12): folE2, GTP cyclohydrolase FolE2 (B0U741; by sequence model); folE, GTP cyclohydrolase 1 (B0U794; by sequence model)
- Xylella fastidiosa (strain M23): folE, GTP cyclohydrolase 1 (B2I4L2; by sequence model); folE2, GTP cyclohydrolase FolE2 (B2IAI3; by sequence model)
- Xylella fastidiosa (strain Temecula1 / ATCC 700964): folE, GTP cyclohydrolase 1 (Q87D63; by sequence model); folE2, GTP cyclohydrolase FolE2 (Q87DA5; by sequence model)
- Yersinia enterocolitica serotype O:8 / biotype 1B (strain NCTC 13174 / 8081): folE, GTP cyclohydrolase 1 (A1JU09; by sequence model)
- Yersinia pestis: folE, GTP cyclohydrolase 1 (Q8ZG15; by sequence model)
- Yersinia pestis bv. Antiqua (strain Angola): folE, GTP cyclohydrolase 1 (A9R1B1; by sequence model)
- Yersinia pseudotuberculosis serotype IB (strain PB1/+): folE, GTP cyclohydrolase 1 (B2JZ02; by sequence model)
- Yersinia pseudotuberculosis serotype O:1b (strain IP 31758): folE, GTP cyclohydrolase 1 (A7FJL1; by sequence model)
- Yersinia pseudotuberculosis serotype O:3 (strain YPIII): folE, GTP cyclohydrolase 1 (B1JQJ4; by sequence model)

Literature: PMID:16169877, PMID:12559918
